Curated chemical-gene interactions, Comparative Toxicogenomics Database
Organism: Mus musculus

The compound results in decreased activity of protein:
- Hmgcr (PMID 12617470)

Effects on cell and tissue processes:
- the compound results in decreased sterol biosynthetic process, in Embryo, Mammalian, Hepatocytes, Cells, Cultured (PMID 12617470)
- the compound results in decreased sterol biosynthetic process, in Fibroblasts, Cell Line (PMID 12617470)

Compound: lanosten-3-ol-32-al (MeSH C032444)
